Reaction: 3-hydroxybenzoyl-CoA + O2 = CoA + 2,5-dihydroxybenzoate
Not balanced or not checked.
Compounds:
- 3-hydroxybenzoyl-CoA (MNXM1307; chebi:57342), C28H36N7O18P3S, charge -4, SMILES CC(C)(COP(=O)([O-])OP(=O)([O-])OC[C@H]1O[C@@H](N2C=NC3=C2N=CN=C3N)[C@H](O)[C@@H]1OP(=O)([O-])[O-])[C@@H](O)C(=O)NCCC(=O)NCCSC(=O)C1=CC(O)=CC=C1
- O2 (MNXM735438; chebi:15379), O2, charge 0, SMILES O=O
- CoA (MNXM727276; chebi:57287), C21H32N7O16P3S, charge -4, SMILES CC(C)(COP(=O)([O-])OP(=O)([O-])OC[C@H]1O[C@@H](N2C=NC3=C2N=CN=C3N)[C@H](O)[C@@H]1OP(=O)([O-])[O-])[C@@H](O)C(=O)NCCC(=O)NCCS
- 2,5-dihydroxybenzoate (MNXM850; chebi:58044), C7H5O4, charge -1, SMILES O=C([O-])C1=C(O)C=CC(O)=C1

The same reaction in each source database:
- ModelSEED: O2 + H+ + 3-Hydroxybenzoyl-CoA = CoA + Gentisate

Names: R246-RXN.c

Source identifiers: ModelSEED rxn20693
MetaNetX MNXR175693
